GMFG (glia maturation factor, gamma)
Signalling relations curated in SPIKE. Organism: Homo sapiens.

- Interacts with: PSD (IP) [PMID 16169070]